Relations of Homo sapiens CCDC149 in Comparative Toxicogenomics Database, through Pathway Commons

CCDC149 is affected by 17beta-estradiol [PMID 22574217]; Aflatoxin B2 alpha [PMID 30157460]; Resveratrol [PMID 23557933]; aristolochic acid A [PMID 33212167]; benzo[a]pyrene [PMID 27901495]; benzo[e]pyrene [PMID 30157460]; butanal [PMID 26079696]; cisplatin [PMID 27392435]; cyclosporin A [PMID 27989131]; fulvestrant [PMID 31601247]; methapyrilene [PMID 30157460]; methyl methanesulfonate [PMID 23649840]; nickel atom [PMID 24768652, 25583101]; paracetamol [PMID 26690555, 33387578]; pentanal [PMID 26079696]; sodium arsenite [PMID 34032870]; sunitinib [PMID 31533062]; trichostatin A [PMID 28542535]; valproic acid [PMID 25979313, 28001369]; vorinostat [PMID 27188386].